nordihydrocapsaicin
Mus musculus, Comparative Toxicogenomics Database, MeSH C517386

Nordihydrocapsaicin results in increased expression of protein:
- Igf1 (PMID 17307377)
